# Thiamphenicol glycinate acetylcysteinate
KEGG drug D08582
Also called: Fluimucil (TN)

[Properties]
  Formula: C19H25Cl2N3O8S2
  Exact mass: 557.0460
  Mol weight: 558.45

[Efficacy]
  Antibacterial, Protein biosynthesis inhibitor

[Targets]
  50S ribosomal subunit

[Pathways of the targets]
  Ribosome (ko03010)

[Interactions]
  Drug interaction

[Class]
  Antibacterial
  DG01576  Amphenicol type antibacterial

[Classification]
  Anatomical Therapeutic Chemical (ATC) classification > J ANTIINFECTIVES FOR SYSTEMIC USE > J01 ANTIBACTERIALS FOR SYSTEMIC USE > J01B AMPHENICOLS > J01BA Amphenicols > J01BA02 Thiamphenicol
  Drug groups > Antibacterial > DG01576  Amphenicol type antibacterial > DG00516  Thiamphenicol
  Antimicrobials > Antibacterials > Protein biosynthesis inhibitor > Amphenicol

[Comment]
  Amphenicol derivative
  ATC code: J01BA02
  Chemical structure group: DG00516

[Cross-references]
  CAS: 75639-30-4
  PubChem: 96025266
  LigandBox: D08582
  NIKKAJI: J307.599K
